Regulon: VSAL_I1306 regulon
Species: Vibrio angustum S14
Database: RegPrecise 3
Regulator family: GntR/MocR
Regulator locus tag: VAS14_03178
Regulog: VSAL_I1306 - Vibrionales
Regulator type: Transcription factor
Size: 2 genes in 2 operons
Method: comparative genomics reconstruction; positions are relative to the first gene's start codon

Regulated operons:
Operon COG2084
  Sites: ATTGACATATGTCAAT at -221 (score 6); AATGACATAACTCAAT at -43 (score 5.1)
  COG2084 (VAS14_03183): 3-hydroxyisobutyrate dehydrogenase and related beta-hydroxyacid dehydrogenases
Operon VSAL_I1306
  Sites: ATTGAGTTATGTCATT at -279 (score 5.1); ATTGACATATGTCAAT at -101 (score 6)
  VSAL_I1306 (VAS14_03178): Transcriptional regulator, GntR family
